Relations of Homo sapiens (S)-2-hydroxyglutarate(2-) in HumanCyc, through Pathway Commons
The pairs below are inferred automatically from reactions and complexes. Any citations are for those, not for the pair itself.

(S)-2-hydroxyglutarate(2-) is used to produce 2-oxoglutarate(2-); hydrogen donor.
(S)-2-hydroxyglutarate(2-) reacts with acceptor.